IFNGR1: innate immunity interactions
Curated in InnateDB. Organism: Homo sapiens.

STAT1 physically associates with IFNGR1 (physical association). anti bait coimmunoprecipitation, B cell, B-lymphoblastoid cell line, PMID 10848598